One subsystem of Published model iMO1056, a genome-scale metabolic model of Pseudomonas aeruginosa PAO1: 1 reaction and 3 genes.
The model file names no subsystems; reactions are grouped by the subsystem or pathway that their identifiers have in BiGG, VMH, KEGG or MetaCyc, so a group may be only a fragment of its pathway.

reaction | equation | compartment | EC | gene rule | PMID
lactoylglutathione lyase | Reduced glutathione + Methylglyoxal → (R)-S-Lactoylglutathione | cytosol | 4.4.1.5 | gloA1 or gloA2 or gloA3 | -

Subsystem: Methylglyoxal Metabolism